Enzyme: 5-amino-6-(D-ribitylamino)uracil---L-tyrosine 4-hydroxyphenyl transferase
EC 2.5.1.147
Class: Transferases > Transferring alkyl or aryl groups, other than methyl groups > Transferring alkyl or aryl groups, other than methyl groups (only sub-subclass identified to date)
Systematic name: 5-amino-6-(D-ribitylamino)uracil:L-tyrosine, 4-hydroxyphenyl transferase
Also called: cofH (gene name); cbiF (gene name) (ambiguous)

[Reaction]
- 5-amino-6-(D-ribitylamino)uracil + L-tyrosine + S-adenosyl-L-methionine = 5-amino-5-(4-hydroxybenzyl)-6-(D-ribitylimino)-5,6-dihydrouracil + 2-iminoacetate + L-methionine + 5'-deoxyadenosine

[Reactions in KEGG]
- 5-Amino-6-(1-D-ribitylamino)uracil + L-Tyrosine + S-Adenosyl-L-methionine <=> 5-Amino-5-(4-hydroxybenzyl)-6-(D-ribitylimino)-5,6-dihydrouracil + Iminoglycine + L-Methionine + 5'-Deoxyadenosine (R12161)

[Substrates]
- 5-amino-6-(D-ribitylamino)uracil; L-tyrosine; S-adenosyl-L-methionine

[Products]
- 5-amino-5-(4-hydroxybenzyl)-6-(D-ribitylimino)-5,6-dihydrouracil; 2-iminoacetate; L-methionine; 5'-deoxyadenosine

[Pathways]
- Methane metabolism (map00680)
- Metabolic pathways (map01100)
- Microbial metabolism in diverse environments (map01120)

[Comment]
- The enzyme is involved in the production of 7,8-didemethyl-8-hydroxy-5-deazariboflavin (FO), the precursor of the redox cofactor coenzyme F420, which is found in methanogens and in various actinobacteria. FO is also produced by some cyanobacteria and eukaryotes. The enzyme, which forms a complex with EC 4.3.1.32, 7,8-didemethyl-8-hydroxy-5-deazariboflavin synthase, is a radical SAM enzyme that uses the 5'-deoxyadenosyl radical to initiate the reaction.

[Orthologs]
- FO synthase (fbiC, K11779)
- 5-amino-6-(D-ribitylamino)uracil---L-tyrosine 4-hydroxyphenyl transferase (cofH, K11781)

[History]
- EC 2.5.1.147 created 2010 as EC 2.5.1.77, part transferred 2018 to EC 2.5.1.147

[References]
- Decamps L et al. Biosynthesis of F0, precursor of the F420 cofactor, requires a unique two radical-SAM domain enzyme and tyrosine as substrate. J Am Chem Soc 134:18173-6 (2012) PMID:23072415
- Philmus B et al. Biosynthetic versatility and coordinated action of 5'-deoxyadenosyl radicals in deazaflavin biosynthesis. J Am Chem Soc 137:5406-13 (2015) PMID:25781338
